A compound

[Properties]
* Formula: C3H8NO4P
* Exact mass: 153.0191
* Mol weight: 153.07

[Classification]
* Pesticides > Pesticides > Herbicides > Organophosphorus herbicides

This compound is Fosamine.
KEGG compound C18789

[Cross-references]
* CAS: 59682-52-9
* PubChem: 124489463
* ChEBI: 81962
